ORC3: innate immunity interactions
Curated in InnateDB. Organism: Homo sapiens.

Complex of 10 interactors (physical association). anti tag coimmunoprecipitation, epithelial cell, embryonic kidney cell line, PMID 21903422
Complex of 9 interactors (physical association). anti bait coimmunoprecipitation, epithelial cell, cervical cancer cell line, PMID 24299456